Pathway: FAD biosynthesis
Organism: Methanocella paludicola (strain DSM 17711 / JCM 13418 / NBRC 101707 / SANAE)

Class: Cofactor biosynthesis

Sub-pathway: FAD from FMN
Step 1 of 1: FAD synthase, gene ribL (MCP_1752), UniProt D1YZF2, EC 2.7.7.2
  FMN + ATP + H(+) = FAD + diphosphate [RHEA:17237]
  Cofactors: a divalent metal cation
  Evidence for the pathway: by sequence model
